Melanin biosynthesis in Caenorhabditis elegans
Subsystem of Yilmaz2016 - Genome scale metabolic model - Caenorhabditis elegans (iCEL1273) (BioModels MODEL1604210000), a genome-scale metabolic model of Caenorhabditis elegans. It holds 1 reaction.

Boundary reactions, cytosol, leaves the system: Eumelanin.